BorH, Flavin-dependent halogenase (MITE MITE0000092; uniprot UPI0002C6BC4B, genpept AGI62217.1)

Organism: uncultured bacterium
Cluster: borregomycin A, borregomycin B, borregomycin C, borregomycin D (MIBiG BGC0001335)
Cofactors: FAD

Reaction 1: halogenation. Tryptophan-6 halogenation
  NC(Cc1c[nH]c2ccccc12)C(=O)O => NC(Cc1c[nH]c2cc(Br)ccc12)C(=O)O + NC(Cc1c[nH]c2cc(Cl)ccc12)C(=O)O
  reaction SMARTS: [#7:1]-[#6:2](-[#6:3]-[c:4]1[c:5][nH1:6][c:7]2[c:8][c:9][c:10][c:11][c:12]12)-[#6:13](-[#8:14])=[O:15]>>[#7:1]-[#6:2](-[#6:3]-[c:4]1[c:5][nH1:6][c:7]2[c:8][c:9](-[#17,#35:10])[c:11][c:12][c:13]12)-[#6:14](-[#8:15])=[O]
  evidence: In vitro assay; doi:10.1002/cbic.201900667

References: doi:10.1002/cbic.201900667